NCOA1: innate immunity interactions
Curated in InnateDB. Organism: Homo sapiens.

VDR physically associates with NCOA1 (physical association). pull down, PMID 12796488
VDR physically associates with NCOA1 (physical association). pull down, PMID 15249124
VDR physically associates with NCOA1 (physical association). two hybrid, PMID 15604093
VDR physically associates with NCOA1 (physical association). two hybrid, osteoblast, osteoblast, PMID 12796488; two hybrid, epithelial cell, embryonic kidney cell line, PMID 9878542